Reaction: 4-Nitrophenyl alpha-D-xyloside (MNXM1099885) + H2O (WATER) = alpha-D-xylose (MNXM146363) + 4-nitrophenol (MNXM526)
Not balanced or not checked.

The same reaction in each source database:
- SABIO-RK: H2O + 4-Nitrophenyl alpha-D-xyloside = alpha-D-Xylose + p-Nitrophenol

Names: alpha-D-xyloside xylohydrolase
EC numbers: 3.2.1.177 (alpha-D-xyloside xylohydrolase)
Source identifiers: SABIO-RK 14561
MetaNetX MNXR172407
